MNXR105244: Xyl-L-Ser (protein) transport from endoplasmic reticulum to Golgi apparatus

Reaction: Xyl-L-Ser (protein) [side 1] = Xyl-L-Ser (protein) [side 2]
Mass and charge balanced. Transport between compartments.
Compounds:
- Xyl-L-Ser (protein) (MNXM1104619; biggM:xser), C9H14N2O7*2, charge 0, SMILES [*]NC(=O)[C@H](CO[C@@H]1OC[C@@H](O)[C@H](O)[C@H]1O)NC([*])=O

The same reaction in each source database:
- BiGG XSERtg (Xyl-L-Ser (protein) transport from endoplasmic reticulum to Golgi apparatus): Xyl-L-Ser (protein) [Golgi] = Xyl-L-Ser (protein) [endoplasmic reticulum]
